Candidate Homo sapiens genes, from OCR of the figure and alias matching: AHR, PRB1, NFKB1, FOS, FOSB, JUN, JUNB, JUND, CD40, ARHGEF7, ASCC1, H3P40, ARNT, MIA3, EPHB2, MAPK1, MAPK3, CRK, MAPK14, AIMP2, GRAP2, AHSA1, POLDIP2, MAPK11, MAPK12, MAPK13, PTGS2, CSF2

Caption: Schematic overview of the proposed inhibitory signaling pathway of IL-32θ (A94V) on the production of COX-2, GM-CSF, and CYP1A1, mediated by targeting AhR and integrin for the treatment of skin inflammatory diseases. Upon binding to ligands such as PMs (PAHs), AhRs translocate to the nucleus and bind to ARNT. This complex then attaches to XREs on DNA, upregulating the expression of COX-2, GM-CSF, and CYP1A1. Additionally, PMs (PAHs) induce the expressions of COX-2 and GM-CSF by stimulating the ERK/p38/ NF-κB/AP-1 pathways in HaCaT cells. IL-32θ (A94V) inhibits the expression of COX-2, GM-CSF and CYP1A1 by targeting both the AhR/ARNT pathway and the ERK/p38/NF-κB/AP-1 pathways mediated through integrin signaling
Paper: Mutated IL-32θ (A94V) inhibits COX2, GM-CSF and CYP1A1 through AhR/ARNT and MAPKs/NF-κB/AP-1 in keratinocytes exposed to PM10. Jinju Kim, et al. Sci Rep. 2025;15(NA). PMC11735608, F8
Pathway figure: The proposed inhibitory signaling pathway of IL-32θ (A94V) on the production of COX-2, GM-CSF, and CYP1A1, mediated by targeting AhR and integrin for the treatment of skin inflammatory diseases
